4,5-Dihydro-4-hydroxy-5-S-glutathionyl-benzo[a]pyrene
KEGG compound C14855

Properties
- Formula: C30H29N3O7S
- Exact mass: 575.1726
- Mol weight: 575.63

Reactions
- Benzo[a]pyrene-4,5-oxide + Glutathione <=> 4,5-Dihydro-4-hydroxy-5-S-glutathionyl-benzo[a]pyrene (R07083, EC 2.5.1.18)

Pathways
- Metabolism of xenobiotics by cytochrome P450 (map00980)
- Chemical carcinogenesis - DNA adducts (map05204)

Cross-references
- PubChem: 17395853
- ChEBI: 34374
- J-GLOBAL: J2.789.588C
